Organism: Halobacterium salinarum (strain ATCC 700922 / JCM 11081 / NRC-1) (Halobacterium halobium)

Sub-pathway: 5-phospho-alpha-D-ribose 1-diphosphate from D-ribose 5-phosphate (route I)
Step 1 of 1: Ribose-phosphate pyrophosphokinase, gene prs (VNG_2203G), UniProt Q9HN88, EC 2.7.6.1
  D-ribose 5-phosphate + ATP = 5-phospho-alpha-D-ribose 1-diphosphate + AMP + H(+) [RHEA:15609]
  Cofactors: Mg(2+)
  Location: Cytoplasm
  Function: Involved in the biosynthesis of the central metabolite phospho-alpha-D-ribosyl-1-pyrophosphate (PRPP) via the transfer of pyrophosphoryl group from ATP to 1-hydroxyl of ribose-5-phosphate (Rib-5-P).
  Evidence for the pathway: by sequence model

Pathway: 5-phospho-alpha-D-ribose 1-diphosphate biosynthesis (metabolic intermediate biosynthesis) in Halobacterium salinarum (strain ATCC 700922 / JCM 11081 / NRC-1) (Halobacterium halobium).
